# pyruvate dehydrogenase (quinone)
EC 1.2.5.1
Class: Oxidoreductases > Acting on the aldehyde or oxo group of donors > With a quinone or similar compound as acceptor
Systematic name: pyruvate:ubiquinone oxidoreductase
Also called: pyruvate dehydrogenase (ambiguous); pyruvic dehydrogenase (ambiguous); pyruvic (cytochrome b1) dehydrogenase (incorrect); pyruvate:ubiquinone-8-oxidoreductase; pyruvate oxidase (ambiguous); pyruvate dehydrogenase (cytochrome) (incorrect)

[Reaction]
pyruvate + ubiquinone + H2O = acetate + CO2 + ubiquinol

[Reactions in KEGG]
Pyruvate + Ubiquinone + H2O <=> Acetate + Ubiquinol + CO2 (R03145)

[Substrates]
pyruvate; ubiquinone; H2O

[Products]
acetate; CO2; ubiquinol

[Pathways]
Pyruvate metabolism (map00620)
Metabolic pathways (map01100)

[Comment]
Flavoprotein (FAD) [1]. This bacterial enzyme is located on the inner surface of the cytoplasmic membrane and coupled to the respiratory chain via ubiquinone [2,3]. Does not accept menaquinone. Activity is greatly enhanced by lipids [4,5,6]. Requires thiamine diphosphate [7]. The enzyme can also form acetoin [8].

[Orthologs]
pyruvate dehydrogenase (quinone) (poxB, K00156): E. coli poxB

[History]
EC 1.2.5.1 created 2010

[References]
Recny MA and Hager LP. Reconstitution of native Escherichia coli pyruvate oxidase from apoenzyme monomers and FAD. J Biol Chem 257:12878-86 (1982) PMID:6752142
Cunningham CC and Hager LP. Reactivation of the lipid-depleted pyruvate oxidase system from Escherichia coli  with cell envelope neutral lipids. J Biol Chem 250:7139-46 (1975) PMID:1100621
Koland JG et al. Reconstitution of the membrane-bound, ubiquinone-dependent pyruvate oxidase respiratory chain of Escherichia coli with the cytochrome d terminal oxidase. Biochemistry 23:445-53 (1984) PMID:6367818
Grabau C and Cronan JE Jr. In vivo function of Escherichia coli pyruvate oxidase specifically requires a functional lipid binding site. Biochemistry 25:3748-51 (1986) PMID:3527254
Wang AY et al. Role of the tetrameric structure of Escherichia coli pyruvate oxidase in enzyme activation and lipid binding. J Biol Chem 266:10959-66 (1991) PMID:2040613
Chang YY and Cronan JE Jr. Sulfhydryl chemistry detects three conformations of the lipid binding region of Escherichia coli pyruvate oxidase. Biochemistry 36:11564-73 (1997) PMID:9305946
O'Brien TA et al. Preparation of Escherichia coli pyruvate oxidase utilizing a thiamine pyrophosphate affinity column. Biochim Biophys Acta 452:13-29 (1976) PMID:791368
Bertagnolli BL and Hager LP. Role of flavin in acetoin production by two bacterial pyruvate oxidases. Arch Biochem Biophys 300:364-71 (1993) PMID:8424670
